Hmga1: innate immunity interactions
Curated in InnateDB. Organism: Mus musculus.

Hmga1 interacts with Cebpb (physical association). anti bait coimmunoprecipitation, fibroblast, embryonic fibroblast cell line, PMID 12665574; affinity chromatography technology, PMID 11259597
Hmga1 interacts with Sap18 (physical association). two hybrid, PMID 14611647
Hmga1 interacts with Sufu (physical association). two hybrid, PMID 14611647